# X-linked dominant hypophosphatemic rickets
KEGG disease H02143
Category: Inherited metabolic disorder

X-linked dominant hypophosphatemic rickets (XLH) is the most common form of hereditary rickets. XLH is characterized by a defect in renal phosphate transport, leading to phosphate wasting and hypo-phosphatemia, and by abnormal 1,25-dihydroxy vitamin D. Manifestations of XLH include rickets in children, short stature, and osteomalacia. Mutations in the PHEX gene have been identified as the cause of XLH. PHEX encodes a metalloprotease that is found in the cell-surface membrane of osteoblasts, osteocytes, and odontoblasts.

Genes:
* PHEX (phosphate regulating endopeptidase X-linked)

Drugs:
* Burosumab

Parent group:
* Hypophosphatemic rickets

Classification:
* Human diseases in ICD-11 classification > 05 Endocrine, nutritional or metabolic diseases > Metabolic disorders > Disorders of metabolite absorption or transport > 5C63  Disorders of vitamin or non-protein cofactor absorption or transport

Cross-references:
* ICD-11: 5C63.22
* MeSH: D053098
* OMIM: 307800

References:
* Holm IA et al. Mutational analysis of the PEX gene in patients with X-linked hypophosphatemic rickets. Am J Hum Genet 60:790-7 (1997) PMID:9106524 [PHEX]
* Sato K et al. Three novel PHEX gene mutations in Japanese patients with X-linked hypophosphatemic rickets. Pediatr Res 48:536-40 (2000) PMID:11004247 [PHEX]
